MNXR104074: Ribonucleoside-triphosphate reductase (GTP) (flavodoxin)

Reaction: GTP + Flavodoxin (reduced) - obsolete = dGTP + Flavodoxin (oxidized) - obsolete + H2O
Not balanced or not checked.
Compounds:
- GTP (MNXM1103553; chebi:37565), C10H12N5O14P3, charge -4, SMILES NC1=NC2=C(N=CN2[C@@H]2O[C@H](COP(=O)([O-])OP(=O)([O-])OP(=O)([O-])[O-])[C@@H](O)[C@H]2O)C(=O)N1
- Flavodoxin (reduced) - obsolete (MNXM727502; biggM:fldrd)
- dGTP (MNXM344; chebi:61429), C10H12N5O13P3, charge -4, SMILES NC1=NC2=C(N=CN2[C@H]2C[C@H](O)[C@@H](COP(=O)([O-])OP(=O)([O-])OP(=O)([O-])[O-])O2)C(=O)N1
- Flavodoxin (oxidized) - obsolete (MNXM727218; biggM:fldox)
- H2O (WATER; mnx:WATER), H2O, charge 0, SMILES [H]O[H]

The same reaction in each source database:
- BiGG RNTR2c (Ribonucleoside-triphosphate reductase (GTP) (flavodoxin)): DGTP C10H12N5O13P3 + H2O H2O + Flavodoxin (oxidized) - obsolete = GTP C10H12N5O14P3 + Flavodoxin (reduced) - obsolete
